Caption: Plausible prebiotic synthetic pathway to RNA. The coupling of ribose 1,2-cyclic phosphate 3 with nucleobases yielded ribonucleoside 2′-phosphates 4–7. Ribose 1,2-cyclic phosphate 3 can be available from ribose 1 and amidotriphosphate 2 in plausible prebiotic conditions.
Paper: A Prebiotic Synthesis of Canonical Pyrimidine and Purine Ribonucleotides. Hyo-Joong Kim, et al. Astrobiology. 2019 May 1;19(5):669-674. PMC6486662, F1
Pathway figure: A Prebiotic Synthesis of Canonical Pyrimidine and Purine Ribonucleotides
